Organism: Lacticaseibacillus paracasei (strain ATCC 334 / BCRC 17002 / CCUG 31169 / CIP 107868 / KCTC 3260 / NRRL B-441) (Lactobacillus paracasei)

Sub-pathway: UDP from UMP (UMPK route)
Step 1 of 1: Uridylate kinase, gene pyrH (LSEI_1584), UniProt Q038L4, EC 2.7.4.22
  UMP + ATP = UDP + ADP [RHEA:24400]
  Regulation: Allosterically activated by GTP. Inhibited by UTP.
  Location: Cytoplasm
  Function: Catalyzes the reversible phosphorylation of UMP to UDP.
  Evidence for the pathway: by sequence model

Pathway: CTP biosynthesis via de novo pathway (pyrimidine metabolism) in Lacticaseibacillus paracasei (strain ATCC 334 / BCRC 17002 / CCUG 31169 / CIP 107868 / KCTC 3260 / NRRL B-441) (Lactobacillus paracasei).
